Curated chemical-gene interactions, Comparative Toxicogenomics Database
Organism: Rattus norvegicus

The compound results in increased expression of protein:
- Tnf (PMID 26115597)

Interactions in context:
- the compound inhibits the reaction [deoxynivalenol results in increased expression of FAS protein] (PMID 26115597)
- the compound inhibits the reaction [deoxynivalenol results in increased expression of GPT protein] (PMID 26115597)
- the compound inhibits the reaction [deoxynivalenol results in increased expression of TNF mRNA] (PMID 26115597)
- the compound inhibits the reaction [deoxynivalenol results in increased expression of TNF protein] (PMID 26115597)

Effects on cell and tissue processes:
- the compound inhibits the reaction [deoxynivalenol results in increased cellular response to DNA damage stimulus], in Liver (PMID 26115597)
- the compound inhibits the reaction [deoxynivalenol results in decreased glutathione biosynthetic process], in Liver (PMID 26115597)
- the compound inhibits the reaction [deoxynivalenol results in increased lipid catabolic process], in Liver (PMID 26115597)

Compound: Bentonite (MeSH D001546)
